Ortholog: zinc finger SWIM domain-containing protein 7
KEGG ortholog K25770
Symbol: ZSWIM7, SWS1

## Pathways
* Homologous recombination (map03440)

## Diseases
* Ovarian dysgenesis (H00599)
* Spermatogenic failure (H01282)

## Functional classification
* KEGG Orthology (KO) > Brite Hierarchies > Protein families: genetic information processing > DNA repair and recombination proteins
* DNA repair and recombination proteins > Eukaryotic type > DSBR (double strand breaks repair) > HR (homologous recombination) > Other HR factors

## Genes in model organisms
* Homo sapiens (human): ZSWIM7
* Mus musculus (house mouse): Zswim7
* Arabidopsis thaliana (thale cress): SSN2
* Rattus norvegicus (rat): Zswim7
* Danio rerio (zebrafish): zswim7
* Oryza sativa japonica (Japanese rice): 4343787

## References
* Martin V et al. Sws1 is a conserved regulator of homologous recombination in eukaryotic cells. EMBO J 25:2564-74 (2006) doi:10.1038/sj.emboj.7601141
